Identification of neoantigen-reactive T cells from patients with cancer
‘Final common pathway’ of human cancer immunotherapy: targeting random somatic mutations. Eric Tran, et al. Nat Immunol. 2017 Feb 15;18(3):255-262. PMC6295671, F1

Identification of neoantigen-reactive T cells from patients with cancer. Next-generation sequencing (whole exome and whole transcriptome) is performed on tumor and matched normal cells to identify non-synonymous somatic mutations expressed by the cancer (left). Next, two approaches that do not rely on predictions of HLA–peptide binding can be used to investigate the reactivity of T cells to neoantigens encoded by the identified mutations. In the first approach (middle), minigenes encoding the mutation flanked by nucleotides encoding 12 amino acids from the wild-type gene can be synthesized in tandem to create TMG constructs, which are then cloned into an appropriate expression vector. Linking multiple minigenes in tandem allows a relatively large number of mutations to be evaluated at once. Plasmids encoding TMGs or TMG RNAs transcribed in vitro are then introduced into the appropriate antigen-presenting cells (APCs), such as autologous dendritic cells or B cells, through techniques such as electroporation or lipid-based transfection, to allow processing and presentation of the neoantigens in the context of the patient’s own HLA class I and II molecules. T cells derived from tumor (TILs) or from the blood (right) are then co-cultured with the antigen-presenting cells expressing the TMGs, and T cell reactivity is evaluated by immunological methods such as cytokine ELISPOT or ELISA or the analysis of T cell–activation molecules such as CD137 (4–1BB) or CD134 (OX40) by flow cytometry (far right). The second approach (bottom) is identical to the first approach, except that instead of genetic constructs encoding the mutations, long peptides containing the mutant amino acid flanked by 12 amino acids from the wild-type protein are synthesized and then pulsed onto antigen-presenting cells, which process and present the mutant peptides to T cells. Similar to the minigenes and TMG concept, in this approach, a variable number of individual long peptides can be combined to generate peptide pools, which increases the throughput of neoantigen screening.

Possible Homo sapiens genes, matched automatically to the figure's text: CD8A, CD4, APCS, BCR, TNFRSF4, CD8B, TNFRSF9
